Compound: Nonacosane
KEGG compound C08384
Also called: n-Nonacosane

## Properties
  Formula: C29H60
  Exact mass: 408.4695
  Mol weight: 408.79

## Classification
  Lipids > FA  Fatty acyls > FA11 Hydrocarbons

## Cross-references
  CAS: 630-03-5
  PubChem: 10580
  ChEBI: 7613
  LIPIDMAPS: LMFA11000005
  KNApSAcK: C00001260
  J-GLOBAL: J529K
